Text mining of the figure suggests these Homo sapiens genes: TGFA, ADAMTS5, MMP13

Caption: Mechanism of action of ZIP8 in macrophage polarisation and IDD. ZIP8 promotes M1 macrophage polarisation, leading to increased production of proinflammatory cytokines like IL‐1β, COX‐2 and iNOS. These cytokines induce IL‐1β in NP (nucleus pulposus) cells, which activates NF‐κB and Wnt/β‐catenin pathways. This results in increased expression of inflammatory mediators (IL‐6, TGF‐α), ECM‐degrading enzymes (ADAMTS5, MMP13) and apoptosis‐related proteins (Bax, caspase‐3), while reducing ECM components (aggrecan, COL II) and proliferation. These changes contribute to cell apoptosis, ECM degradation and IDD progression. IDD, intervertebral disc degeneration; ECM, extracellular matrix; NP, nucleus pulposus
Paper: ZIP8 Regulates Inflammation and Macrophage Polarisation in Intervertebral Disc Degeneration via the Wnt/β‐Catenin Pathway. Jun Xu, et al. J Cell Mol Med. 2025 Feb;29(4). PMC11850097, F11
Pathway figure: Action of ZIP8 in macrophage polarisation and IDD
